MNXR137067: 3-Oxalomalate transport via proton symport

Reaction: 3 PMF [side 1] + 3-oxalomalate [side 1] = 3 PMF [side 2] + 3-oxalomalate [side 2]
Mass and charge balanced. Transport between compartments.
Compounds:
- PMF (MNXM01; mnx:PMF), H, charge 1, SMILES [H+]
- 3-oxalomalate (MNXM3850; chebi:15593), C6H3O8, charge -3, SMILES O=C([O-])C(=O)C(C(=O)[O-])C(O)C(=O)[O-]

The same reaction in each source database:
- ModelSEED rxn12545 (3-Oxalomalate transport via proton symport): 3 H+ [outside] + 3-Oxalomalate [outside] = 3 H+ [inside] + 3-Oxalomalate [inside]
